azidopine
Homo sapiens, Comparative Toxicogenomics Database, MeSH C041130

Azidopine binds to protein:
- ABCB1 (PMID 14978246)

Interactions in context:
- Disulfiram inhibits the reaction [azidopine binds to ABCB1 protein] (PMID 14978246)
